# RNA-binding protein Raly
KEGG ortholog K12895
Symbol: RALY, HNRNPCL2

Functional classification:
- KEGG Orthology (KO) > Brite Hierarchies > Protein families: genetic information processing > Spliceosome
- Spliceosome > Complex C > Other components > hnRNP proteins

Genes in model organisms:
- Homo sapiens (human): RALY
- Mus musculus (house mouse): Raly
- Rattus norvegicus (rat): Raly
- Danio rerio (zebrafish): raly

References:
- Cui ZW et al. RALY RNA binding protein-like reduced expression is associated with poor prognosis in clear cell renal cell carcinoma. Asian Pac J Cancer Prev 13:3403-8 (2012) PMID:22994768
